Pathway figure: Associated immune metabolism in the tumor microenvironment
Paper: Impacts and mechanisms of metabolic reprogramming of tumor microenvironment for immunotherapy in gastric cancer. Lin Zhao, et al. Cell Death Dis. 2022 Apr;13(4):378. PMC9021207, F2
Automatic matches of the figure's words to Homo sapiens gene names (unchecked): KRAS, ARG1, TAM

Caption: Enhanced glycolysis of tumor cells resulted in an increase of lactic acid in the microenvironment. Abnormal amino acid metabolism increased glutamine and canine urine. Abnormal fatty acid metabolism will lead to more dependence of immunosuppressive cells on FAO pathway. The above three metabolic abnormalities will make the function of immune cells abnormal and the transformation of immune phenotype, conducive to the growth of cancer cells.
